EC 3.7.1.4: phloretin hydrolase (BRENDA)
Reaction: phloretin + H2O = phloretate + phloroglucinol
Class: Hydrolases > Acting on carbon-carbon bonds > In ketonic substances
Synonyms: C-acylphenol acylhydrolase, lactase phlorizin hydrolase, lactase-phlorizin hydrolase, lactase/phlorizin hydrolase, LCT, LPH, phloretin hydrolase, Phy, PNG hydrolase
BRENDA pathways: cellulose degradation; metabolism of disaccharids
KEGG pathways: Biosynthesis of secondary metabolites; Galactose metabolism; Starch and sucrose metabolism
MetaCyc pathways: cellulose degradation II (fungi); lactose degradation III; sucrose degradation III (sucrose invertase); sucrose degradation V (sucrose alpha-glucosidase)

Ramaswamy, S.; Radhakrishnan, A.N. Lactase-phlorizin hydrolase complex from monkey small intestine. Purification, properties and evidence for two catalytic sites (1975), Biochim. Biophys. Acta, 403, 446-455.
Organisms: Platyrrhini
Substrates and products: beta-methyl D-glucoside + H2O -> ?; cellobiose + H2O -> 2 D-glucose; cerebrosides + H2O -> ?; lactose + H2O -> D-galactose + D-glucose; N-palmitoyldihydroglucosylceramide + H2O -> ?; o-nitrophenyl-beta-D-galactoside + H2O -> o-nitrophenol + beta-D-galactose; o-nitrophenyl-beta-D-glucoside + H2O -> o-nitrophenol + beta-D-glucose; p-nitrophenyl-beta-D-galactoside + H2O -> p-nitrophenol + beta-D-galactose; p-nitrophenyl-beta-D-glucoside + H2O -> p-nitrophenol + beta-D-glucose; phloretin + H2O -> phloretate + phloroglucinol; phlorhizin + H2O -> 3-(4-hydroxyphenyl)propanoate + arbutin; salicin + H2O -> ?
Inhibitors (-): brain cerebroside (competitive inhibition); phlorizin (competitive inhibition)
KM: 0.4 mM for phlorizin; 2.78 mM for cellobiose; 21.8 mM for lactose
Specific activity: 0.45 µmol/min/mg
Source tissue: small intestine
pH optimum: 5.6

Birkenmeier, E.; Alpers, D.H. Enzymatic properties of rat lactase-phlorizin hydrolase (1974), Biochim. Biophys. Acta, 350, 100-112.
Organisms: Rattus norvegicus
Substrates and products: lactose + H2O -> D-galactose + D-glucose; phlorhizin + H2O -> 3-(4-hydroxyphenyl)propanoate + arbutin
Activators (+): 2-mercaptoethanol; cysteine; dithiothreitol; HgCl2; iodoacetate; N-ethylmaleimide; p-chloromercuribenzoate
Source tissue: intestinal mucosa
Subunits: pentamer (SDS-PAGE)
Thermal stability: -20 °C (stable for months)

Minamikawa, T.; Jayasankar, N.P.; Bohm, B.A.; Taylor, I.E.P.; Towers, G.H.N. An inducible hydrolase from Aspergillus niger, acting on carbon-carbon bonds, for phlorrhizin and other C-acylated phenols (1970), Biochem. J., 116, 889-897.
Organisms: Aspergillus niger
Substrates and products: 2',3,4',6'-tetrahydroxy-4-methoxydihydrochalcone + H2O -> phloroglucinol + ?; 2',3,4',6'-tetrahydroxy-dihydrochalcone + H2O -> phloroglucinol + ?; 2',3,4,4',6'-pentahydroxy-dihydrochalcone 2'-beta-D-glucoside + H2O -> phloroglucinol beta-D-glucoside + 3-(3,4-dihydroxyphenyl)propanoic acid; 2',4'-dihydroxy-4-methoxydihydrochalcone + H2O -> resorcinol + ?; 2',4'-dihydroxypropiophenone + H2O -> resorcinol; 2',4,4',6'-tetrahydroxy-dihydrochalcone + H2O -> phloroglucinol + ?; 2',4,4'-trihydroxyhydrochalcone -> ?; 2',6'-dihydroxy-4,4'-dimethoxydihydrochalcone + H2O -> 3-methoxyresorcinol + ?; 3'-methylchloracetophenone + H2O -> ?; chloracetophenone + H2O -> ?; phloretin + H2O -> phloretate + phloroglucinol; phlorhizin + H2O -> 3-(4-hydroxyphenyl)propanoate + arbutin
Inhibitors (-): Ag+ (0.02 mM); Al2(SO4)3 (1 mM); Cd2+ (1 mM); Co2+ (1 mM); Cu2+ (1 mM); Fe3+ (1 mM); Hg2+ (0.02 mM); L-cysteine (in presence of p-chloromercuribenzoate, 0.05 mM); Na2MoO4 (1 mM); Na2WO4 (1 mM); p-chloromercuribenzoate (0.05 mM); Zn2+ (0.2 mM)
KM: 0.15 mM for 2-chloro-1-(3-methylphenyl)ethanone; 0.3-0.4 mM for phloretin
Specific activity: 3.6 µmol/min/mg
Source tissue: mycelial felt
pH optimum: 9.6
Thermal stability: -20 °C (after 4 weeks loss of 20% activity)

Chatterjee, A.K.; Gibbins, L.N. Metabolism of phloridzin by Erwinia herbicola: nature of the degradation products, and the purification and properties of phloretin hydrolase (1969), J. Bacteriol., 100, 594-600.
Organisms: Pantoea agglomerans, Pantoea agglomerans Y46
Substrates and products: phloretin + H2O -> phloretate + phloroglucinol [Pantoea agglomerans, Pantoea agglomerans Y46]
Inhibitors (-): Cu2+ (0.24 mM) [Pantoea agglomerans]; Hg2+ (0.001 mM) [Pantoea agglomerans]
KM: 0.038 mM for phloretin [Pantoea agglomerans]
Specific activity: 213 µmol/min/mg [Pantoea agglomerans]
pH optimum: 6.7-6.8 [Pantoea agglomerans]
pH range: 3.9-9.5 [Pantoea agglomerans]

Schoefer, L.; Braune, A.; Blaut, M. Cloning and Expression of a Phloretin Hydrolase Gene from Eubacterium ramulus and Characterization of the Recombinant Enzyme (2004), Appl. Environ. Microbiol., 70, 6131-6137.
Organisms: Eubacterium ramulus, Eubacterium ramulus wK1
Protein: phy (Q715L4) (phy (Q715L4): gene phy) [Eubacterium ramulus, Eubacterium ramulus wK1]
Reaction and mechanism: phloretin + H2O = phloretate + phloroglucinol (also hydrolyses other C-acetylated phenols related to phloretin) [Eubacterium ramulus]
Natural substrates and products: phloretin + H2O -> phloretate + phloroglucinol [Eubacterium ramulus, Eubacterium ramulus wK1]; phloretin + H2O -> phloroglucinol + 3-(4-hydroxyphenyl)propionic acid (during flavonoid degradation) [Eubacterium ramulus]
Substrates and products: no activity with phloretin-2'-glucoside, i.e. phloridzin, neohesperidin dihydrochalcone, 1,3-diphenyl-1,3-propandione, and trans-1,3-diphenyl-2,3-epoxy-propan-1-one [Eubacterium ramulus, Eubacterium ramulus wK1]; no activity with glycosides phloretin-2'-glucoside (phloridzin) and neohesperidin dihydrochalcone, nor with compounds showing a structure similar to phloretin, such as 1,3-diphenyl-1,3-propandione and trans-1,3-diphenyl-2,3-epoxy-propan-1-one [Eubacterium ramulus, Eubacterium ramulus wK1]; phloretin + H2O -> phloretate + phloroglucinol (a C-C bond cleaving enzyme) [Eubacterium ramulus, Eubacterium ramulus wK1]; phloretin + H2O => phloroglucinol + 3-(4-hydroxyphenyl)propionic acid [Eubacterium ramulus, Eubacterium ramulus wK1]
Metals and ions: no affected by Mg2+ and Ca2+ [Eubacterium ramulus]; possibly a metal-dependent enzyme, no effects by Ca2+ or Mg2+ on the enzyme activity [Eubacterium ramulus]
Inhibitors (-): 1-bromopyrrolidine-2,5-dione (3% inhibition at 1 mM) [Eubacterium ramulus]; 3-(4-hydroxyphenyl)propionic acid (i.e. phloretate, 30% product inhibition at 0.12 mM; product inhibition) [Eubacterium ramulus]; Cu2+ (15% inhibition at 1 mM) [Eubacterium ramulus]; CuCl2 (85% inhibition at 1 mM) [Eubacterium ramulus]; N-bromosuccinimide (97% inhibition at 1 mM) [Eubacterium ramulus]; N-ethylmaleimide (65% inhibition at 1 mM) [Eubacterium ramulus]; NEM (35% inhibition at 1 mM) [Eubacterium ramulus]; o-phenanthroline (20% inhibition at 1 mM) [Eubacterium ramulus]; phloroglucinol (46% product inhibition at 0.12 mM; product inhibition) [Eubacterium ramulus]
KM: 0.013 mM for phloretin (pH 7.0, 37°C) [Eubacterium ramulus]; 0.013 mM for phloretin (recombinant enzyme, pH 7.0, 37°C) [Eubacterium ramulus]
kcat: 10 s-1 for phloretin (pH 7.0, 37°C) [Eubacterium ramulus]; 10 s-1 for phloretin (recombinant enzyme, pH 7.0, 37°C) [Eubacterium ramulus]
Specific activity: 0.0064 µmol/min/mg (cell extract) [Eubacterium ramulus]; 8.7 µmol/min/mg (purified enzyme) [Eubacterium ramulus]; 8.7 µmol/min/mg (purified recombinant enzyme, pH 7.0, 37°C) [Eubacterium ramulus]
Function: evolution (C-C-cleaving hydrolases catalyzing reactions similar to the reaction carried out by phloretin hydrolase belong to the alpha/beta-hydrolase fold superfamily, but since the phloretin hydrolase sequence of Eubacterium ramulus has no sequence similarity to other C-C-cleaving hydrolases and also does not contain the conserved sequence motif GXSXG, it can be assumed that this enzyme belongs to another enzyme family. The sequences of phloretin hydrolase, Phy, and 2,4-diacetylphloroglucinol hydrolase, PhlG, show no similarities to any other protein sequences with known functions deposited in database) [Eubacterium ramulus]; physiological function (phloretin hydrolase catalyzes the hydrolytic C-C cleavage of phloretin to phloroglucinol and 3-(4-hydroxyphenyl) propionic acid during flavonoid degradation in Eubacterium ramulus) [Eubacterium ramulus]
Subunits: dimer (2 * 30000-31000, SDS-PAGE) [Eubacterium ramulus]; homodimer (2 * 30846, sequence calculation, 2 * 30000, recombinant enzyme, SDS-PAGE) [Eubacterium ramulus]
Molecular weight: 30000 Da (2 * 30846, sequence calculation, 2 * 30000, recombinant enzyme, SDS-PAGE) [Eubacterium ramulus]; 30846 Da (2 * 30846, sequence calculation, 2 * 30000, recombinant enzyme, SDS-PAGE) [Eubacterium ramulus]; 55000 Da (gel filtration) [Eubacterium ramulus]; 55000 Da (recombinant enzyme, gel filtration) [Eubacterium ramulus]
pH optimum: 7 [Eubacterium ramulus]
Temperature optimum: 37 °C [Eubacterium ramulus]
Cloning: DNA and amino acid sequence determination and analysis, expression in Escherichia coli DH5alpha [Eubacterium ramulus]; gene phy, encoded in the 2,4-diacetylphloroglucinol operon, library screening, DNA and amino acid sequence determination and analysis, sequence comparisons and promoter sequence determination, recombinant expression of wild-type and mutant enzymes in Escherichia coli strain DH5alpha(pPH3) [Eubacterium ramulus]
Purification: recombinant enzyme 13.2fold from Escherichia coli strain DH5alpha(pPH3) by ammonium sulfate fractionation, anion exchange and hydrophobic interaction chromatography, followed by gel filtration [Eubacterium ramulus]; recombinant enzyme from Escherichia coli, about 13.2fold [Eubacterium ramulus]
Names used: phloretin hydrolase [Eubacterium ramulus]; Phy [Eubacterium ramulus]

Mackey, A.D.; Henderson, G.N.; Gregory, J.F., 3rd Enzymatic hydrolysis of pyridoxine-5'-beta-D-glucoside is catalyzed by intestinal lactase-phlorizin hydrolase (2002), J. Biol. Chem., 277, 26858-26864.
Organisms: Rattus norvegicus
Protein: dual specificity: phloretin hydrolase and pyridoxine-5'-beta-D-glucoside hydrolase activity
Reaction and mechanism: phloretin + H2O = phloretate + phloroglucinol (also hydrolyses other C-acetylated phenols related to phloretin)
Natural substrates and products: phloretin + H2O -> phloretate + phloroglucinol; pyridoxine-5'-beta-D-glucoside + H2O -> pyridoxine + D-glucose (enzyme might play an important role in providing the bioavailability of pyridoxine-5'-beta-D-glucoside)
Substrates and products: lactose + H2O -> beta-D-galactose + beta-D-glucose; the enzyme preparation also shows maltase-glucoamylase activity, EC 3.2.1.20, at 3.8 U/mg; pyridoxine-5'-beta-D-glucoside + H2O -> pyridoxine + D-glucose; pyridoxine-5'-beta-D-glucoside + lactose -> pyridoxine + beta-D-glucose + pyridoxine disaccharide (product: product identification, product is formed by a pyridoxine molecule with the 5'-beta-gkucoside and another glucose or galactose moiety)
Inhibitors (-): 2',4'-dinitrophenyl-3-fluoro-2-deoxy-beta-D-glucopyranoside (specific 100fold inhibition of phloretin and lactose hydrolase activity, no inhibition of pyridoxine-5'-beta-D-glucoside hydrolase activity); beta-D-glucose (inhibition of pyridoxine-5'-beta-D-glucoside hydrolase activity); cellobiose (inhibition of pyridoxine-5'-beta-D-glucoside hydrolase activity); lactose (inhibition of pyridoxine-5'-beta-D-glucoside hydrolase activity, competitive); maltose (inhibition of pyridoxine-5'-beta-D-glucoside hydrolase activity, inhibition is reduced to 60-75% by addition of 1-deoxynojirimycin); no inhibition by pyridoxine, trehalose, and sucrose
Ki: 56 mM for lactose (pH 6.0, 37°C); 64 mM for beta-D-glucose (pH 6.0, 37°C)
KM: kinetics; 1 mM for pyridoxine-5'-beta-D-glucoside (pH 6.0, 37°C); 16 mM for lactose (pH 6.0, 37°C)
kcat: 1 s-1 for pyridoxine-5'-beta-D-glucoside (pH 6.0, 37°C); 47 s-1 for lactose (pH 6.0, 37°C)
Localisation: brush border; cytosol; membrane
Source tissue: mucosa; small intestine
Subunits: x * 135000-140000, SDS-PAGE
pH optimum: 6 (assay at)
Temperature optimum: 37 °C (assay at)
Purification: 300fold from intestine brushh border membrane
Names used: lactase phlorizin hydrolase; lactase-phlorizin hydrolase; LPH; PNG hydrolase

Jacob, R.; Peters, K.; Naim, H.Y. Prosequence of human lactase-phlorizin hydrolase modulates the folding of mature enzyme (2002), J. Biol. Chem., 277, 8217-8225.
Organisms: Homo sapiens
Reaction and mechanism: phloretin + H2O = phloretate + phloroglucinol (also hydrolyses other C-acetylated phenols related to phloretin)
Substrates and products: lactose + H2O -> beta-D-galactose + beta-D-glucose; the enzyme interacts with ER chaperones, immunglobulin binding protein, and calnexin at non-permissive temperatures in the ER; phloretin + H2O -> phloretate + phloroglucinol
Localisation: cytosol; endoplasmic reticulum (the recombinant precusor in COS-1 cells resides in the ER, not mature wild-type)
Post-translational modification: glycoprotein (mannose-rich, complex glycosylated mature enzyme, dependent on ooptimal folding of the processed proform in presence of the pro-peptide); proteolytic modification (enzyme is sythesized as a transport-competent precursor, i.e. pro-LPH, intracellular cleavage process in the trans-Golgi network between Arg734 and Leu 735 to yield the mature enzyme, i.e. LPHbetainitial, the propeptide of the zymogen, i.e. LPHalpha, modulates as a chaperone the folding of the mature enzyme after it has been cleaved off, mechanism, overview)
Subunits: the mature enzyme shows a temperature-sensitive conformation, interaction with ER chaperones, immunglobulin binding protein, and calnexin, enzyme structure, overview
Thermal stability: the mature enzyme shows a temperature-sensitive conformation
Cloning: transient expression of mature enzyme and pro-enzyme in COS-1 cells, in vitro transcritption and translation
Purification: recombinant mature enzyme and pro-enzyme from COS-1 cells
Names used: lactase-phlorizin hydrolase; LPH

Tseung, C.W.; McMahon, L.G.; Vazquez, J.; Pohl, J.; Gregory, J.F. Partial amino acid sequence and mRNA analysis of cytosolic pyridoxine-beta-D-glucoside hydrolase from porcine intestinal mucosa: proposed derivation from the lactase-phlorizin hydrolase gene (2004), Biochem. J., 380, 211-218.
Organisms: Homo sapiens, Oryctolagus cuniculus
Molecular weight: 220000 Da [Oryctolagus cuniculus]
Application: molecular biology (98% similarity of the rabbit LPH precursor to PNGH sequence, LPH and PNGH enzymes have the same genomic origin, but differ in transcriptional and, possibly, post-translational processing) [Oryctolagus cuniculus]; molecular biology (LPH and PNGH enzymes have the same genomic origin, but differ in transcriptional and, possibly, post-translational processing) [Homo sapiens]
Names used: lactase-phlorizin hydrolase [Homo sapiens, Oryctolagus cuniculus]; LPH [Homo sapiens, Oryctolagus cuniculus]

Bodlaj, G.; Stoecher, M.; Hufnagl, P.; Hubmann, R.; Biesenbach, G.; Stekel, H.; Berg, J. Genotyping of the lactase-phlorizin hydrolase -13910 polymorphism by lightCycler PCR and implications for the diagnosis of lactose intolerance (2006), Clin. Chem., 52, 148-151.
Organisms: Homo sapiens
Natural substrates and products: phloretin + H2O -> phloretate + phloroglucinol
Substrates and products: lactose + H2O -> D-glucose + D-galactose; lactose + H2O -> glucose + galactose
Source tissue: blood
Variants: hypolactasia seems to be strongly corretated with genotype C/C of the genetic variant C->T-13910 upstream of the lactase-phlorizin hydrolase gene
Application: medicine (rapid genotyping assay for LPH-13910 polymorphism based on real-time PCR, which may assist in differentiating patients with primary hypolactasia from those with secondary hypolactasia and lactose intolerance); medicine (hypolactasia seems to be strongly corretated with genotype C/C of the genetic variant C->T-13910 upstream of the lactase-phlorizin hydrolase gene)
Names used: lactase-phlorizin hydrolase; LPH; phloretin hydrolase

Kuranuki, S.; Mochizuki, K.; Goda, T. Dietary sucrose enhances intestinal lactase gene expression in euthyroid rats (2006), J. Nutr. Sci. Vitaminol., 52, 347-351.
Organisms: Rattus norvegicus
Substrates and products: lactose + H2O -> ? (66% reduced activity towards the substrate in rats fed a low starch diet as compared to rats fed a high starch diet); sucrose + H2O -> D-fructose + D-glucose (87% reduced activity towards the substrate in rats fed a low starch diet as compared to rats fed a high starch diet)
Activators (+): sucrose (is capable of enhancing lactase gene expression in starved rats when they have a sustainable thyroid hormone level)
Inhibitors (-): thyroid hormone (LPH mRNA level and lactase activity repressed by the injection of thyroid hormones during starvation)
Source tissue: intestine; jejunum (85% reduced LPH mRNA level in rats fed a low starch diet as compared to rats fed a high starch diet)
Names used: lactase/phlorizin hydrolase; LPH

Verhave, M.; Krasinski, S.D.; Christian, S.I.; Van Schaik, S.; Van Den Brink, G.R.; Doting, E.M.; Maas, S.M.; Wolthers, K.C.; Grand, R.J.; Montgomery, R.K. Regulatory regions in the rat lactase-phlorizin hydrolase gene that control cell-specific expression (2004), J. Pediatr. Gastroenterol. Nutr., 39, 275-285.
Organisms: Rattus norvegicus
Variants: deletions of the LPH 5' flanking sequence and fusion 5' to the human growth hormone reporter gene
Cloning: transient transfection of deletion constructs in both LPH-expressing Caco-2 and LPH-nonexpressing Hep-G2 cells, and in HeLa cells
Application: molecular biology (cell specificty of LPH gene expression depends upon both positive and negative interactions among elements in the first 2kb of the LPH 5'-flanking region, generally positive activity between -74 and -37 bp, a cell-specific negative region between -210 and -95 bp, and additional elements further toward the 5' terminus that confer a highly cell-specific response in reporter activity, potential binding sites for various intestinal transcription factors, binding of HNF3beta at three sites is relevant to LPH expression)
Names used: lactase-phlorizin hydrolase; LPH

Bosse, T.; Piaseckyj, C.M.; Burghard, E.; Fialkovich, J.J.; Rajagopal, S.; Pu, W.T.; Krasinski, S.D. Gata4 is essential for the maintenance of jejunal-ileal identities in the adult mouse small intestine (2006), Mol. Cell. Biol., 26, 9060-9070.
Organisms: Mus musculus
Activators (+): Gata4 (activates the LPD promoter, important positional signal required for the maintenance of jejunal-ileal identities in the adult mouse small intestine); Gata6 (activates the LPD promoter); not activated by Gatadeltaex2
Source tissue: intestine
Variants: Gata4 mutant, LPH mRNA abundance is significantly attenuated
Names used: lactase-phlorizin hydrolase; LPH

Bulhoes, A.C.; Goldani, H.A.; Oliveira, F.S.; Matte, U.S.; Mazzuca, R.B.; Silveira, T.R. Correlation between lactose absorption and the C/T-13910 and G/A-22018 mutations of the lactase-phlorizin hydrolase (LCT) gene in adult-type hypolactasia (2007), Braz. J. Med. Biol. Res., 40, 1441-1446.
Organisms: Homo sapiens
Protein: LCT (P09848)
Natural substrates and products: phloretin + H2O -> phloretate + phloroglucinol
Substrates and products: lactose + H2O -> D-glucose + D-galactose
Source tissue: small intestine (intestinal villus)
Variants: the mutations C/T-13910 and G/A-22018 of the lactase-phlorizin hydrolase gene are correlated with lactose absorption
Application: medicine (adult-type hypolactasia is characterized by a fall of lactase activity levels to 5 - 10% of birth levels occuring during childhood and adolescence)
Names used: lactase-phlorizin hydrolase; LCT; LPH; phloretin hydrolase

Piepoli, A.; Schirru, E.; Mastrorilli, A.; Gentile, A.; Cotugno, R.; Quitadamo, M.; Merla, A.; Congia, M.; Usai Satta, P.; Perri, F. Genotyping of the lactase-phlorizin hydrolase c/t-13910 polymorphism by means of a new rapid denaturing high-performance liquid chromatography-based assay in healthy subjects and colorectal cancer patients (2007), J. Biomol. Screen., 12, 733-739.
Organisms: Homo sapiens
Natural substrates and products: phloretin + H2O -> phloretate + phloroglucinol
Substrates and products: lactose + H2O -> D-glucose + D-galactose
Source tissue: blood (blood samples are used for genotyping)
Variants: the genetic variant C/T-13910 upstream of the lactase-phlorizin hydrolase gene is strongly correlated with the lactase persistence/nonperistence trait
Application: medicine (adult-type hypolactasia results from the progressive decline of lactase-phlorizin hydrolase activity in enterocytes after weaning, lactase nonpersistence may determine a primary lactose intolerance with reduced diary product consumption, which is possibly related to an increased risk of colon cancer)
Names used: lactase-phlorizin hydrolase; LPH; phloretin hydrolase

Lehtimaeki, T.; Hutri-Kaehoenen, N.; Kaehoenen, M.; Hemminki, J.; Mikkilae, V.; Laaksonen, M.; Raesaenen, L.; Mononen, N.; Juonala, M.; Marniemi, J.; Viikari, J.; Raitakari, O. Adult-type hypolactasia is not a predisposing factor for the early functional and structural changes of atherosclerosis: the Cardiovascular Risk in Young Finns Study (2008), Clin. Sci., 115, 265-271.
Organisms: Homo sapiens
Cloning: the C/T-13910 SNP in the gene encoding lactase-phlorizin hydrolase on chromosome 2 defines adult-type hypolactasia status. Study in young finns analysing association of adult-type hypolactasia with coronary artery disease risk factors and with with markers of early atherosclerosis respectively
Names used: lactase-phlorizin hydrolase; LCT

Delacour, D.; Koch, A.; Ackermann, W.; Eude-Le Parco, I.; Elsaesser, H.P.; Poirier, F.; Jacob, R. Loss of galectin-3 impairs membrane polarisation of mouse enterocytes in vivo (2008), J. Cell Sci., 121, 458-465.
Organisms: Mus musculus, Mus musculus 129Sv
Protein: 129Sv background [Mus musculus, Mus musculus 129Sv]
Specific activity: lactase-phlorizin hydrolase binds to galectin-3 in vivo [Mus musculus]
Localisation: brush border membrane (in wild-type mutant enterocytes, reduced lactase-phlorizin hydrolase quantity in galectin-3 knock-out mutant (immunostaining)) [Mus musculus]; intracellular (in galectin-3 knock-out mutant, not in wild-type (immunostaining)) [Mus musculus]
Source tissue: enterocyte [Mus musculus]
Cloning: generation of a galectin-3 knock-out mutant [Mus musculus]
Names used: lactase-phlorizin hydrolase [Mus musculus]; LPH [Mus musculus]

Cramm-Behrens, C.I.; Dienst, M.; Jacob, R. Apical cargo traverses endosomal compartments on the passage to the cell surface (2008), Traffic, 9, 2206-2220.
Organisms: Canis lupus familiaris
Localisation: apical plasma membrane (LPH traverses endosomal compartments before entering the apical membrane (fluorescence microscopic and biochemical approach)); endosome (LPH traverses endosomal compartments before entering the apical membrane (fluorescence microscopic and biochemical approach))
Source tissue: MDCK cell
Names used: lactase-phlorizin hydrolase; LPH

Zhou, J.; Chen, Y.; Wang, Y.; Gao, X.; Qu, D.; Liu, C. A comparative study on the metabolism of Epimedium koreanum nakai-prenylated flavonoids in rats by an intestinal enzyme (lactase phlorizin hydrolase) and intestinal flora (2014), Molecules, 19, 177-203.
Organisms: Rattus norvegicus, Rattus norvegicus Sprague-Dawley
Protein: Lct (Q02401) [Rattus norvegicus, Rattus norvegicus Sprague-Dawley]
Natural substrates and products: baohuoside I + H2O -> ? [Rattus norvegicus, Rattus norvegicus Sprague-Dawley]; epimedin A + H2O -> ? [Rattus norvegicus, Rattus norvegicus Sprague-Dawley]; epimedin B + H2O -> ? [Rattus norvegicus, Rattus norvegicus Sprague-Dawley]; epimedin C + H2O -> ? [Rattus norvegicus]; icariin + H2O -> ? (the metabolic pathways of icariin by rat intestinal flora and enzyme solution are basically the same, including 3-O-rhamnose, 7-O-glucose hydrolysis or dual 3, 7-hydrolysis. Compared to 3-O-rhamnose and dual hydrolysis of 3, 7-, the 7-O-glucose hydrolysis is easier. The yielded metabolites contain M1 (icariside I), M2 (icaritin), and baohuoside I) [Rattus norvegicus]; hydrolysis of prenylated flavonoids from Epimedium sp., Epimedii herba, used for a tranditional chinese medicine tonic, Yinyanghuo. Comparison of hydrolysis rates and substrate specificities of intestinal flora and intestinal enzymes, especially lactase phlorizin hydrolase, with the flavonoid substrates, overview. Flavonoid metabolic rates with rat intestinal enzyme are higher than those with intestinal flora. The intestinal hydrolysis of glycosides by intestinal enzymes is rapid. Even icariin is completely metabolized in 6 h and the epimedin A is totally metabolized in 12 h in incubation with intestinal enzyme [Rattus norvegicus, Rattus norvegicus Sprague-Dawley]
Substrates and products: icariin + H2O -> ? [Rattus norvegicus]; the enzyme has two distinct catalytic active sites, one for the hydrolysis of lactose and flavonoid glucosides and another, phlorizin hydrolase, for the hydrolysis of phlorizin and phlorizin-glucosylceramides [Rattus norvegicus, Rattus norvegicus Sprague-Dawley]
Inhibitors (-): gluconolactone [Rattus norvegicus]
Function: metabolism (the enzyme is involved in the metabolic pathway of icariin, epimedin A, B, and C, and f baohuoside I in intestinal flora and enzyme of rats, detailed overview) [Rattus norvegicus]; physiological function (the enzyme plays a major role in the deglycosylation of daidzin) [Rattus norvegicus]
Localisation: brush border [Rattus norvegicus]
Source tissue: intestine [Rattus norvegicus]
Names used: lactase phlorizin hydrolase [Rattus norvegicus]; LPH [Rattus norvegicus]

Frank, A.; Siirola, E.; Kroutil, W.; Grogan, G. Mutational analysis of the C-C bond cleaving enzyme phloretin hydrolase from Eubacterium ramulus (2014), Topics Catal., 57, 376-384.
Organisms: Eubacterium ramulus
Protein: phy (Q715L4) (Eubacterium ramulus is part of the natural gut flora in humans, gene phy)
Natural substrates and products: phloretin + H2O -> phloretate + phloroglucinol
Substrates and products: no activity with 1,3-diphenyl 1,3-propanedione and diacetylphloroglucinol, a substrate of diacetyl phloroglucinol hydrolase, Phlg; phloretin + H2O -> phloretate + phloroglucinol (phloretin hydrolase catalyzes the hydrolysis of the dihydrochalcone phloretin to phloroglucinol and phloretic acid, performing a formal retro-Friedel-Crafts acylation reaction on its substrate, it is a C-C bond cleaving enzyme)
Metals and ions: Zn2+ (a Zn-dependent C-C hydrolase, His123, His251, Glu154 and Glu255 are conserved zinc binding residues)
Function: comparison of the enzyme phloretin hydrolase Phy from Eubacterium ramulus with the diacetyl phloroglucinol hydrolase (Phlg) from Pseudomonas fluorescens, which catalyses a similar, hydrolytic, de-acylation of its substrate, homology modeling of Phy based on the structure of Phlg, PDB ID 3HWP; physiological function (the enzyme catalyses the degradation of plant-derived dihydrochalcone phloretin)
Variants: A126S (site-directed mutagenesis); F218Y (site-directed mutagenesis); mutation of His123, His251, Glu154 and Glu255 (conserved zinc binding residues) results in variants that were either poorly expressed, or of much reduced activity. Mutation of Tyr115 and His203, thought to bind the phenol groups in the 1-and 3-positions of the phloroglucinol ring respectively, results in variants of 15-fold reduced activity and an inactive variant
Subunits: homodimer (2 * 30000, recombinant enzyme, SDS-PAGE)
Molecular weight: 30000 Da (2 * 30000, recombinant enzyme, SDS-PAGE); 55000 Da (recombinant enzyme, gel filtration)
pH optimum: 7.5 (assay at)
Temperature optimum: 30 °C (assay at)
Cloning: gene phy, DNA and amino acid sequence determination and analysis, recombinant expression of wild-type and mutant enzymes in Escherichia coli strain BL21(DE3)
Purification: recombinant wild-type and mutant enzymes from Escherichia coli strain Bl21(DE3)
Names used: Phy

Diekmann, L.; Behrendt, M.; Amiri, M.; Naim, H.Y. Structural determinants for transport of lactase phlorizin-hydrolase in the early secretory pathway as a multi-domain membrane glycoprotein (2017), Biochim. Biophys. Acta, 1861, 3119-3128 .
Organisms: Homo sapiens
Substrates and products: lactose + H2O -> D-galactose + D-glucose; phlorhizin + H2O -> 3-(4-hydroxyphenyl)propanoate + arbutin
Localisation: membrane
Source tissue: intestinal epithelium
Post-translational modification: glycoprotein
Variants: N1340Q (the variant lacks the closest potential N-glycosylation site to Asp1338); N1814Q (the variant lacks the N-glycosylation site in the domain IV); N821Q (the variant lacks the N-glycosylation site in the domain II)
Subunits: homodimer
Molecular weight: 250000 Da (gel filtration)
Cloning: expressed in COS-1 cells
Names used: lactase phlorizin-hydrolase; LPH

Han, J.T.; Zhang, S.P.; Jia, W.J.; Zhang, Z.; Wang, Y.; He, Y.X. Discovery and structural analysis of a phloretin hydrolase from the opportunistic human pathogen Mycobacterium abscessus (2019), FEBS J., 286, 1959-1971 .
Organisms: Mycobacteroides abscessus, Mycobacteroides abscessus 103
Natural substrates and products: monoacetylphloroglucinol + H2O -> ? [Mycobacteroides abscessus, Mycobacteroides abscessus 103]; phloretin + H2O -> phloroglucinol + 3-(4-hydroxyphenyl)propionic acid [Mycobacteroides abscessus, Mycobacteroides abscessus 103]
Metals and ions: Zn2+ (contains zinc) [Mycobacteroides abscessus]
Inhibitors (-): 2,4-diacetylphloroglucinol (competitive inhibition) [Mycobacteroides abscessus]
Ki: 0.0116 mM for 2,4-diacetylphloroglucinol (wild type enzyme, with phloretin as substrate, at pH 6.5 and 25°C) [Mycobacteroides abscessus]; 0.0453 mM for 2,4-diacetylphloroglucinol (wild type enzyme, with monoacetylphloroglucinol as substrate, at pH 6.5 and 25°C) [Mycobacteroides abscessus]
KM: 0.0572 mM for phloretin (mutant enzyme H133A, at pH 6.5 and 25°C) [Mycobacteroides abscessus]; 0.0812 mM for phloretin (wild type enzyme, at pH 6.5 and 25°C) [Mycobacteroides abscessus]; 0.0894 mM for phloretin (mutant enzyme H269A, at pH 6.5 and 25°C) [Mycobacteroides abscessus]; 0.26 mM for phloretin (mutant enzyme Y232A, at pH 6.5 and 25°C) [Mycobacteroides abscessus]; 0.289 mM for phloretin (mutant enzyme H217A, at pH 6.5 and 25°C) [Mycobacteroides abscessus]; 2.59 mM for monoacetylphloroglucinol (wild type enzyme, at pH 6.5 and 25°C) [Mycobacteroides abscessus]
kcat: 0.05 s-1 for phloretin (mutant enzyme H269A, at pH 6.5 and 25°C) [Mycobacteroides abscessus]; 0.07 s-1 for phloretin (mutant enzyme H133A, at pH 6.5 and 25°C) [Mycobacteroides abscessus]; 0.13 s-1 for phloretin (mutant enzyme H217A, at pH 6.5 and 25°C) [Mycobacteroides abscessus]; 0.16 s-1 for phloretin (mutant enzyme Y232A, at pH 6.5 and 25°C) [Mycobacteroides abscessus]; 0.85 s-1 for phloretin (wild type enzyme, at pH 6.5 and 25°C) [Mycobacteroides abscessus]; 49.6 s-1 for monoacetylphloroglucinol (wild type enzyme, at pH 6.5 and 25°C) [Mycobacteroides abscessus]
kcat/KM: 0.45 mM-1 s-1 for phloretin (mutant enzyme H217A, at pH 6.5 and 25°C) [Mycobacteroides abscessus]; 0.56 mM-1 s-1 for phloretin (mutant enzyme H269A, at pH 6.5 and 25°C) [Mycobacteroides abscessus]; 0.62 mM-1 s-1 for phloretin (mutant enzyme Y232A, at pH 6.5 and 25°C) [Mycobacteroides abscessus]; 1.2 mM-1 s-1 for phloretin (mutant enzyme H133A, at pH 6.5 and 25°C) [Mycobacteroides abscessus]; 10.5 mM-1 s-1 for phloretin (wild type enzyme, at pH 6.5 and 25°C) [Mycobacteroides abscessus]
Variants: A213S (the mutant completely loses catalytic activity towards phloretin) [Mycobacteroides abscessus]; E164A (the mutation completely abolishes the hydrolytic activity towards phloretin) [Mycobacteroides abscessus]; E273A (the mutation completely abolishes the hydrolytic activity towards phloretin) [Mycobacteroides abscessus]; H118A (the mutant completely loses catalytic activity towards phloretin) [Mycobacteroides abscessus]; H133A (the kcat value for phloretin is decreased at least by 1 order of magnitude, whereas the corresponding Km value is barely affected compared to the wild type enzyme) [Mycobacteroides abscessus]; H160A (the mutant completely loses catalytic activity towards phloretin) [Mycobacteroides abscessus]; H160F (the mutant completely loses catalytic activity towards phloretin) [Mycobacteroides abscessus]; H217A (the mutant has a Km value increased by 3fold and a kcat value decreased by 6fold compared to the wild type enzyme) [Mycobacteroides abscessus]; H269A (the kcat value for phloretin is decreased at least by 1 order of magnitude, whereas the corresponding Km value is barely affected compared to the wild type enzyme) [Mycobacteroides abscessus]; I162A (the mutant completely loses catalytic activity towards phloretin) [Mycobacteroides abscessus]; Q266F (the mutant completely loses catalytic activity towards phloretin) [Mycobacteroides abscessus]; Y125A (the mutant completely loses catalytic activity towards phloretin) [Mycobacteroides abscessus]; Y232A (the Km value for phloretin increases by 3fold and the kcat value decreases by 5fold compared to the wild type enzyme) [Mycobacteroides abscessus]
Crystal structure: hanging drop vapor diffusion method, using 100 mM Na cacodylate pH 5.0, 1.0 M lithium chloride, 6.8% (w/v) polyethylene glycol 6000 [Mycobacteroides abscessus]
Cloning: expressed in Escherichia coli BL21(DE3) cells [Mycobacteroides abscessus]
Purification: Ni-NTA column chromatography and Superdex S200 gel filtration [Mycobacteroides abscessus]
Names used: Phlg [Mycobacteroides abscessus]